DKKL1 (dickkopf-like 1)
Signalling relations curated in SPIKE. Organism: Homo sapiens.

Interacts with: AHSA1 [PMID 17474147]; FYN [PMID 17474147]; MTTP [PMID 17474147]; CRK [PMID 17474147]; SLK [PMID 17474147]; ABL1 [PMID 17474147]